Targets of ZAP1
Saccharomyces cerevisiae S288C, Saccharomyces Genome Database

Regulator gene: YJL056C, Zap1p

Activated targets (50):
- RRT1 (YBL048W), Rrt1p: microarray RNA expression level, cellular response to zinc ion starvation
- MOH1 (YBL049W), Moh1p: microarray RNA expression level, cellular response to zinc ion starvation
- ETR1 (YBR026C), enoyl-: cellular response to zinc ion starvation; electrophoretic mobility shift assay
- NRG2 (YBR066C), Nrg2p: microarray RNA expression level, cellular response to zinc ion starvation
- TKL2 (YBR117C), transketolase TKL2: microarray RNA expression level, cellular response to zinc ion starvation
- COS2 (YBR302C), Cos2p: microarray RNA expression level, cellular response to zinc ion starvation
- PST1 (YDR055W), Pst1p: microarray RNA expression level, cellular response to zinc ion starvation
- DPP1 (YDR284C), bifunctional diacylglycerol diphosphate phosphatase/phosphatidate phosphatase: microarray RNA expression level, cellular response to zinc ion starvation
- ZIP1 (YDR285W), Zip1p: microarray RNA expression level, cellular response to zinc ion starvation
- IZH1 (YDR492W), PAQR-type receptor: microarray RNA expression level, cellular response to zinc ion starvation
- COS4 (YFL062W), Cos4p: microarray RNA expression level, cellular response to zinc ion starvation
- GPG1 (YGL121C), Gpg1p: microarray RNA expression level, cellular response to zinc ion starvation
- POX1 (YGL205W), acyl-CoA oxidase
- ZRT1 (YGL255W), high-affinity Zn(2+) transporter ZRT1: microarray RNA expression level, cellular response to zinc ion starvation
- ADH4 (YGL256W), alcohol dehydrogenase ADH4: microarray RNA expression level, cellular response to zinc ion starvation
- MNT2 (YGL257C), alpha-1,3-mannosyltransferase MNT2: microarray RNA expression level, cellular response to zinc ion starvation
- VEL1 (YGL258W), Vel1p: microarray RNA expression level, cellular response to zinc ion starvation
- COS6 (YGR295C), Cos6p: microarray RNA expression level, cellular response to zinc ion starvation
- COS8 (YHL048W), Cos8p: microarray RNA expression level, cellular response to zinc ion starvation
- ZAP1 (YJL056C), Zap1p: microarray RNA expression level, cellular response to zinc ion starvation
- YJL132W, uncharacterized protein: microarray RNA expression level, cellular response to zinc ion starvation
- MNN14 (YJR061W), Mnn14p: microarray RNA expression level, cellular response to zinc ion starvation
- RAD27 (YKL113C), multifunctional nuclease RAD27: microarray RNA expression level, cellular response to zinc ion starvation
- MCD4 (YKL165C), mannose-ethanolamine phosphotransferase MCD4: microarray RNA expression level, cellular response to zinc ion starvation
- TPO5 (YKL174C), Tpo5p: microarray RNA expression level, cellular response to zinc ion starvation
- ZRT3 (YKL175W), Zn(2+) transporter ZRT3: microarray RNA expression level, cellular response to zinc ion starvation
- YLL020C: microarray RNA expression level, cellular response to zinc ion starvation
- YEH2 (YLR020C), sterol esterase
- ZRT2 (YLR130C), low-affinity Zn(2+) transporter ZRT2: microarray RNA expression level, cellular response to zinc ion starvation
- COS3 (YML132W), Cos3p: microarray RNA expression level, cellular response to zinc ion starvation
- SEG1 (YMR086W), Seg1p: microarray RNA expression level, cellular response to zinc ion starvation
- ADE17 (YMR120C), bifunctional phosphoribosylaminoimidazolecarboxamide formyltransferase/IMP cyclohydrolase ADE17: microarray RNA expression level, cellular response to zinc ion starvation
- ZRC1 (YMR243C), Zn(2+) transporter ZRC1: microarray RNA expression level, cellular response to zinc ion starvation
- URA10 (YMR271C), orotate phosphoribosyltransferase URA10: microarray RNA expression level, cellular response to zinc ion starvation
- PRC1 (YMR297W), carboxypeptidase C PRC1: microarray RNA expression level, cellular response to zinc ion starvation
- FET4 (YMR319C), Fet4p: microarray RNA expression level, cellular response to zinc ion starvation
- YNL234W, uncharacterized protein: microarray RNA expression level, cellular response to zinc ion starvation
- RTC4 (YNL254C), Rtc4p: microarray RNA expression level, cellular response to zinc ion starvation
- COS1 (YNL336W), Cos1p: microarray RNA expression level, cellular response to zinc ion starvation
- ZRG17 (YNR039C), Zn(2+) transporter ZRG17: microarray RNA expression level, cellular response to zinc ion starvation
- IZH2 (YOL002C), PAQR-type receptor: microarray RNA expression level, cellular response to zinc ion starvation
- PHM7 (YOL084W), Phm7p: microarray RNA expression level, cellular response to zinc ion starvation
- YOL131W, uncharacterized protein: microarray RNA expression level, cellular response to zinc ion starvation
- GRE2 (YOL151W), methylglyoxal reductase (NADPH-dependent) GRE2: microarray RNA expression level, cellular response to zinc ion starvation
- ZPS1 (YOL154W), Zps1p: microarray RNA expression level, cellular response to zinc ion starvation
- BAG7 (YOR134W), GTPase-activating protein BAG7: microarray RNA expression level, cellular response to zinc ion starvation
- YOR387C, uncharacterized protein: microarray RNA expression level, cellular response to zinc ion starvation
- PEP4 (YPL154C), proteinase A: microarray RNA expression level, cellular response to zinc ion starvation
- PGC1 (YPL206C), phosphatidylglycerol phospholipase
- ATG41 (YPL250C), Atg41p: microarray RNA expression level, cellular response to zinc ion starvation
